BCS1 (SGD:S000002783)
GO-CAM causal activity model. Organism: Saccharomyces cerevisiae S288C.

Annotated activities:
- BCS1 has ATPase-coupled transmembrane transporter activity [mutant phenotype: PMID 24055101]
- BCS1 acts in protein insertion into mitochondrial inner membrane from matrix [physical interaction: PMID 22017868]
- BCS1 acts in mitochondrial respiratory chain complex III assembly [mutant phenotype: PMID 22017868]
- BCS1 acts in chaperone-mediated protein complex assembly [mutant phenotype: PMID 10508156]
- BCS1 has transmembrane protein transporter activity [mutant phenotype: PMID 22017868]
Other statements:
- BCS1 (located in mitochondrial inner membrane) [direct assay: PMID 8599931]
- BCS1 (located in mitochondrion) [high throughput direct assay: PMID 24769239]